UDP-3-O-[3-hydroxymyristoyl] glucosamine N-acyltransferase
KEGG ortholog K02536
Symbol: lpxD
EC: 2.3.1.191

Reactions catalysed:
- UDP-3-O-(3-hydroxytetradecanoyl)-D-glucosamine + (3R)-3-Hydroxytetradecanoyl-[acyl-carrier protein] <=> UDP-2,3-bis(3-hydroxytetradecanoyl)glucosamine + Acyl-carrier protein (R04550)

Pathways:
- Lipopolysaccharide biosynthesis (map00540)
- Metabolic pathways (map01100)

Modules:
- KDO2-lipid A biosynthesis, Raetz pathway, LpxL-LpxM type (M00060)
- KDO2-lipid A biosynthesis, Raetz pathway, non-LpxL-LpxM type (M00866)

Functional classification:
- KEGG Orthology (KO) > Brite Hierarchies > Protein families: metabolism > Lipopolysaccharide biosynthesis proteins
- Enzymes > 2. Transferases > 2.3  Acyltransferases > 2.3.1  Transferring groups other than aminoacyl groups > 2.3.1.191  UDP-3-O-(3-hydroxyacyl)glucosamine N-acyltransferase
- Lipopolysaccharide biosynthesis proteins > Lipid A

Genes in model organisms:
- Arabidopsis thaliana (thale cress): LpxD1, LpxD2
- Escherichia coli K-12 MG1655: lpxD
- Oryza sativa japonica (Japanese rice): 4342346
- Pseudomonas aeruginosa PAO1: lpxD
- Synechocystis sp. PCC 6803: lpxD

Cross-references:
- COG: COG1044
- GO: 0016410

References:
- Kelly TM et al. The firA gene of Escherichia coli encodes UDP-3-O-(R-3-hydroxymyristoyl)-glucosamine N-acyltransferase. The third step of endotoxin biosynthesis. J Biol Chem 268:19866-74 (1993) PMID:8366125
